Dusp16 (MGI:MGI:1917936)
GO-CAM causal activity model. Organism: Mus musculus.

Annotated activities:
- Dusp16 acts causally upstream of or within negative regulation of MAPK cascade [PMID 11489891]
- Dusp16 has phosphatase activity [PMID 11489891]
Other statements:
- Dusp16 (located in cytoplasm) [PMID 11489891]
- Dusp16 (located in nucleus) [PMID 11489891]